pdgfaa (ZFIN:ZDB-GENE-030918-2)
Organism: Danio rerio
Type: Gene Ontology causal activity model

Annotated activities:
- pdgfaa acts causally upstream of or within cardiac muscle progenitor cell migration to the midline involved in heart field formation [PMID 28098558]